EC 1.1.1.211: long-chain-3-hydroxyacyl-CoA dehydrogenase

Other names: beta-hydroxyacyl-CoA dehydrogenase
Class: Oxidoreductases (EC 1.-.-.-) > Acting on the CH-OH group of donors (EC 1.1.-.-) > With NAD(+) or NADP(+) as acceptor (EC 1.1.1.-)
Reaction catalysed:
- a long-chain (3S)-3-hydroxy fatty acyl-CoA + NAD(+) = a long-chain 3-oxo-fatty acyl-CoA + NADH + H(+)
Rhea reactions: a long-chain (3S)-3-hydroxy fatty acyl-CoA + NAD(+) = a long-chain 3-oxo-fatty acyl-CoA + NADH + H(+) (RHEA:52656)
Comments:
- This enzyme was purified from the mitochondrial inner membrane.
- The enzyme has a preference for long-chain substrates, and activity with C16 substrates was 6- to 15-fold higher than with C4 substrates (cf. EC 1.1.1.35).
Pathways recorded on its proteins:
- Lipid metabolism; fatty acid beta-oxidation (4)

Swiss-Prot proteins (4 in 4 organisms):
- Homo sapiens (Human): HADHA (P40939)
- Mus musculus (Mouse): Hadha (Q8BMS1)
- Rattus norvegicus (Rat): Hadha (Q64428)
- Sus scrofa (Pig): HADHA (Q29554)
